p-Chloromercuribenzoic Acid
Bos taurus, Comparative Toxicogenomics Database, MeSH D020245

Interactions in context:
- p-Chloromercuribenzoic Acid inhibits the reaction [[PNP protein co-treated with Dithiothreitol co-treated with Inosine] results in increased reduction of arsenic acid] (PMID 12388830)
